# NEDD4
Organism: Homo sapiens
Identifier: P46934
Protein name: E3 ubiquitin-protein ligase NEDD4

Regulation collected from pathway and interaction resources:
1. UBE2L3 (Ubiquitin-conjugating enzyme E2 L3) activates NEDD4 [HINT, HPRD, SIGNOR; PMID 12890487, 17719543, 17996703, 18498246, 19240029, 20051513, 20086093, 21953697, 21986318, 23549616, 25292214, 26949039, 27182664, 28300060, 29263404, 30587574, 34833029, 9990509]
2. NDFIP1 (NEDD4 family-interacting protein 1) activates NEDD4 [BioGRID, HINT, HPRD, SIGNOR; PMID 27173227, 31578285, 33961781, 11042109, 11748237, 26363003]
3. NDFIP2 (NEDD4 family-interacting protein 2) activates (majority of sources) or inhibits NEDD4 [BioGRID, HINT, HPRD, SIGNOR; PMID 15252135, 12796489, 17013377, 33961781, 12050153, 26363003]
4. GRB10 (Growth factor receptor-bound protein 10) activates NEDD4 [HPRD, SignaLink3; PMID 10446181, 12697834, 23331499]
5. SGK1 (Serine/threonine-protein kinase Sgk1) acts on NEDD4 [BioGRID, HINT, HPRD, PhosphoPoint; PMID 11696533, 12729930]
6. ANXA13 (Annexin A13) activates NEDD4 [HPRD, SIGNOR; PMID 10871286]
7. AP1G2 (AP-1 complex subunit gamma-like 2) activates NEDD4 [SIGNOR; PMID 18772139]
8. BIRC6+RPS27A complex activates NEDD4 [SIGNOR; PMID 34199813]
9. BIRC6+UBA52 complex activates NEDD4 [SIGNOR; PMID 34199813]
10. BIRC6+UBB complex activates NEDD4 [SIGNOR; PMID 34199813]
11. BIRC6+UBC complex activates NEDD4 [SIGNOR; PMID 34199813]
12. CASP1 (Caspase-1) acts on NEDD4 [HPRD, HPRD-phos; PMID 9593687]
13. CASP3 (Caspase-3) acts on NEDD4 [HPRD, HPRD-phos; PMID 9593687]
14. CASP6 (Caspase-6) acts on NEDD4 [HPRD, HPRD-phos; PMID 9593687]
15. CASP7 (Caspase-7) acts on NEDD4 [HPRD, HPRD-phos; PMID 9593687]
16. IGF1R (Insulin-like growth factor 1 receptor) acts on NEDD4 [HPRD, PhosphoPoint; PMID 12697834]
17. RPS27A+UBE2A complex activates NEDD4 [SIGNOR; PMID 34199813]
18. RPS27A+UBE2B complex activates NEDD4 [SIGNOR; PMID 34199813]
19. RPS27A+UBE2C complex activates NEDD4 [SIGNOR; PMID 34199813]
20. RPS27A+UBE2D1 complex activates NEDD4 [SIGNOR; PMID 34199813]
21. RPS27A+UBE2D2 complex activates NEDD4 [SIGNOR; PMID 34199813]
22. RPS27A+UBE2D3 complex activates NEDD4 [SIGNOR; PMID 34199813]
23. RPS27A+UBE2D4 complex activates NEDD4 [SIGNOR; PMID 34199813]
24. RPS27A+UBE2E1 complex activates NEDD4 [SIGNOR; PMID 34199813]
25. RPS27A+UBE2E2 complex activates NEDD4 [SIGNOR; PMID 34199813]
26. RPS27A+UBE2E3 complex activates NEDD4 [SIGNOR; PMID 34199813]
27. RPS27A+UBE2G1 complex activates NEDD4 [SIGNOR; PMID 34199813]
28. RPS27A+UBE2G2 complex activates NEDD4 [SIGNOR; PMID 34199813]
29. RPS27A+UBE2H complex activates NEDD4 [SIGNOR; PMID 34199813]
30. RPS27A+UBE2I complex activates NEDD4 [SIGNOR; PMID 34199813]
31. RPS27A+UBE2J1 complex activates NEDD4 [SIGNOR; PMID 34199813]
32. RPS27A+UBE2J2 complex activates NEDD4 [SIGNOR; PMID 34199813]
33. RPS27A+UBE2K complex activates NEDD4 [SIGNOR; PMID 34199813]
34. RPS27A+UBE2L3 complex activates NEDD4 [SIGNOR; PMID 34199813]
35. RPS27A+UBE2L5 complex activates NEDD4 [SIGNOR; PMID 34199813]
36. RPS27A+UBE2L6 complex activates NEDD4 [SIGNOR; PMID 34199813]
37. RPS27A+UBE2M complex activates NEDD4 [SIGNOR; PMID 34199813]
38. RPS27A+UBE2N complex activates NEDD4 [SIGNOR; PMID 34199813]
39. RPS27A+UBE2NL complex activates NEDD4 [SIGNOR; PMID 34199813]
40. RPS27A+UBE2Q1 complex activates NEDD4 [SIGNOR; PMID 34199813]
41. RPS27A+UBE2Q2 complex activates NEDD4 [SIGNOR; PMID 34199813]
42. RPS27A+UBE2R2 complex activates NEDD4 [SIGNOR; PMID 34199813]
43. RPS27A+UBE2S complex activates NEDD4 [SIGNOR; PMID 34199813]
44. RPS27A+UBE2T complex activates NEDD4 [SIGNOR; PMID 34199813]
45. RPS27A+UBE2U complex activates NEDD4 [SIGNOR; PMID 34199813]
46. RPS27A+UBE2V1 complex activates NEDD4 [SIGNOR; PMID 34199813]
47. RPS27A+UBE2V2 complex activates NEDD4 [SIGNOR; PMID 34199813]
48. RPS27A+UBE2W complex activates NEDD4 [SIGNOR; PMID 34199813]
49. RPS27A+UBE2Z complex activates NEDD4 [SIGNOR; PMID 34199813]
50. SRC (Proto-oncogene tyrosine-protein kinase Src) activates NEDD4 [PhosphoSite, SIGNOR; PMID 25292214]
51. UBA52+UBE2A complex activates NEDD4 [SIGNOR; PMID 34199813]
52. UBA52+UBE2B complex activates NEDD4 [SIGNOR; PMID 34199813]
53. UBA52+UBE2C complex activates NEDD4 [SIGNOR; PMID 34199813]
54. UBA52+UBE2D1 complex activates NEDD4 [SIGNOR; PMID 34199813]
55. UBA52+UBE2D2 complex activates NEDD4 [SIGNOR; PMID 34199813]
56. UBA52+UBE2D3 complex activates NEDD4 [SIGNOR; PMID 34199813]
57. UBA52+UBE2D4 complex activates NEDD4 [SIGNOR; PMID 34199813]
58. UBA52+UBE2E1 complex activates NEDD4 [SIGNOR; PMID 34199813]
59. UBA52+UBE2E2 complex activates NEDD4 [SIGNOR; PMID 34199813]
60. UBA52+UBE2E3 complex activates NEDD4 [SIGNOR; PMID 34199813]
61. UBA52+UBE2G1 complex activates NEDD4 [SIGNOR; PMID 34199813]
62. UBA52+UBE2G2 complex activates NEDD4 [SIGNOR; PMID 34199813]
63. UBA52+UBE2H complex activates NEDD4 [SIGNOR; PMID 34199813]
64. UBA52+UBE2I complex activates NEDD4 [SIGNOR; PMID 34199813]
65. UBA52+UBE2J1 complex activates NEDD4 [SIGNOR; PMID 34199813]
66. UBA52+UBE2J2 complex activates NEDD4 [SIGNOR; PMID 34199813]
67. UBA52+UBE2K complex activates NEDD4 [SIGNOR; PMID 34199813]
68. UBA52+UBE2L3 complex activates NEDD4 [SIGNOR; PMID 34199813]
69. UBA52+UBE2L5 complex activates NEDD4 [SIGNOR; PMID 34199813]
70. UBA52+UBE2L6 complex activates NEDD4 [SIGNOR; PMID 34199813]
71. UBA52+UBE2M complex activates NEDD4 [SIGNOR; PMID 34199813]
72. UBA52+UBE2N complex activates NEDD4 [SIGNOR; PMID 34199813]
73. UBA52+UBE2NL complex activates NEDD4 [SIGNOR; PMID 34199813]
74. UBA52+UBE2Q1 complex activates NEDD4 [SIGNOR; PMID 34199813]
75. UBA52+UBE2Q2 complex activates NEDD4 [SIGNOR; PMID 34199813]
76. UBA52+UBE2R2 complex activates NEDD4 [SIGNOR; PMID 34199813]
77. UBA52+UBE2S complex activates NEDD4 [SIGNOR; PMID 34199813]
78. UBA52+UBE2T complex activates NEDD4 [SIGNOR; PMID 34199813]
79. UBA52+UBE2U complex activates NEDD4 [SIGNOR; PMID 34199813]
80. UBA52+UBE2V1 complex activates NEDD4 [SIGNOR; PMID 34199813]
81. UBA52+UBE2V2 complex activates NEDD4 [SIGNOR; PMID 34199813]
82. UBA52+UBE2W complex activates NEDD4 [SIGNOR; PMID 34199813]
83. UBA52+UBE2Z complex activates NEDD4 [SIGNOR; PMID 34199813]
84. UBB+UBE2A complex activates NEDD4 [SIGNOR; PMID 34199813]
85. UBB+UBE2B complex activates NEDD4 [SIGNOR; PMID 34199813]
86. UBB+UBE2C complex activates NEDD4 [SIGNOR; PMID 34199813]
87. UBB+UBE2D1 complex activates NEDD4 [SIGNOR; PMID 34199813]
88. UBB+UBE2D2 complex activates NEDD4 [SIGNOR; PMID 34199813]
89. UBB+UBE2D3 complex activates NEDD4 [SIGNOR; PMID 34199813]
90. UBB+UBE2D4 complex activates NEDD4 [SIGNOR; PMID 34199813]
91. UBB+UBE2E1 complex activates NEDD4 [SIGNOR; PMID 34199813]
92. UBB+UBE2E2 complex activates NEDD4 [SIGNOR; PMID 34199813]
93. UBB+UBE2E3 complex activates NEDD4 [SIGNOR; PMID 34199813]
94. UBB+UBE2G1 complex activates NEDD4 [SIGNOR; PMID 34199813]
95. UBB+UBE2G2 complex activates NEDD4 [SIGNOR; PMID 34199813]
96. UBB+UBE2H complex activates NEDD4 [SIGNOR; PMID 34199813]
97. UBB+UBE2I complex activates NEDD4 [SIGNOR; PMID 34199813]
98. UBB+UBE2J1 complex activates NEDD4 [SIGNOR; PMID 34199813]
99. UBB+UBE2J2 complex activates NEDD4 [SIGNOR; PMID 34199813]
100. UBB+UBE2K complex activates NEDD4 [SIGNOR; PMID 34199813]
101. UBB+UBE2L3 complex activates NEDD4 [SIGNOR; PMID 34199813]
102. UBB+UBE2L5 complex activates NEDD4 [SIGNOR; PMID 34199813]
103. UBB+UBE2L6 complex activates NEDD4 [SIGNOR; PMID 34199813]
104. UBB+UBE2M complex activates NEDD4 [SIGNOR; PMID 34199813]
105. UBB+UBE2N complex activates NEDD4 [SIGNOR; PMID 34199813]
106. UBB+UBE2NL complex activates NEDD4 [SIGNOR; PMID 34199813]
107. UBB+UBE2Q1 complex activates NEDD4 [SIGNOR; PMID 34199813]
108. UBB+UBE2Q2 complex activates NEDD4 [SIGNOR; PMID 34199813]
109. UBB+UBE2R2 complex activates NEDD4 [SIGNOR; PMID 34199813]
110. UBB+UBE2S complex activates NEDD4 [SIGNOR; PMID 34199813]
111. UBB+UBE2T complex activates NEDD4 [SIGNOR; PMID 34199813]
112. UBB+UBE2U complex activates NEDD4 [SIGNOR; PMID 34199813]
113. UBB+UBE2V1 complex activates NEDD4 [SIGNOR; PMID 34199813]
114. UBB+UBE2V2 complex activates NEDD4 [SIGNOR; PMID 34199813]
115. UBB+UBE2W complex activates NEDD4 [SIGNOR; PMID 34199813]
116. UBB+UBE2Z complex activates NEDD4 [SIGNOR; PMID 34199813]
117. UBC+UBE2A complex activates NEDD4 [SIGNOR; PMID 34199813]
118. UBC+UBE2B complex activates NEDD4 [SIGNOR; PMID 34199813]
119. UBC+UBE2C complex activates NEDD4 [SIGNOR; PMID 34199813]
120. UBC+UBE2D1 complex activates NEDD4 [SIGNOR; PMID 34199813]
121. UBC+UBE2D2 complex activates NEDD4 [SIGNOR; PMID 34199813]
122. UBC+UBE2D3 complex activates NEDD4 [SIGNOR; PMID 34199813]
123. UBC+UBE2D4 complex activates NEDD4 [SIGNOR; PMID 34199813]
124. UBC+UBE2E1 complex activates NEDD4 [SIGNOR; PMID 34199813]
125. UBC+UBE2E2 complex activates NEDD4 [SIGNOR; PMID 34199813]
126. UBC+UBE2E3 complex activates NEDD4 [SIGNOR; PMID 34199813]
127. UBC+UBE2G1 complex activates NEDD4 [SIGNOR; PMID 34199813]
128. UBC+UBE2G2 complex activates NEDD4 [SIGNOR; PMID 34199813]
129. UBC+UBE2H complex activates NEDD4 [SIGNOR; PMID 34199813]
130. UBC+UBE2I complex activates NEDD4 [SIGNOR; PMID 34199813]
131. UBC+UBE2J1 complex activates NEDD4 [SIGNOR; PMID 34199813]
132. UBC+UBE2J2 complex activates NEDD4 [SIGNOR; PMID 34199813]
133. UBC+UBE2K complex activates NEDD4 [SIGNOR; PMID 34199813]
134. UBC+UBE2L3 complex activates NEDD4 [SIGNOR; PMID 34199813]
135. UBC+UBE2L5 complex activates NEDD4 [SIGNOR; PMID 34199813]
136. UBC+UBE2L6 complex activates NEDD4 [SIGNOR; PMID 34199813]
137. UBC+UBE2M complex activates NEDD4 [SIGNOR; PMID 34199813]
138. UBC+UBE2N complex activates NEDD4 [SIGNOR; PMID 34199813]
139. UBC+UBE2NL complex activates NEDD4 [SIGNOR; PMID 34199813]
140. UBC+UBE2Q1 complex activates NEDD4 [SIGNOR; PMID 34199813]
141. UBC+UBE2Q2 complex activates NEDD4 [SIGNOR; PMID 34199813]
142. UBC+UBE2R2 complex activates NEDD4 [SIGNOR; PMID 34199813]
143. UBC+UBE2S complex activates NEDD4 [SIGNOR; PMID 34199813]
144. UBC+UBE2T complex activates NEDD4 [SIGNOR; PMID 34199813]
145. UBC+UBE2U complex activates NEDD4 [SIGNOR; PMID 34199813]
146. UBC+UBE2V1 complex activates NEDD4 [SIGNOR; PMID 34199813]
147. UBC+UBE2V2 complex activates NEDD4 [SIGNOR; PMID 34199813]
148. UBC+UBE2W complex activates NEDD4 [SIGNOR; PMID 34199813]
149. UBC+UBE2Z complex activates NEDD4 [SIGNOR; PMID 34199813]
150. AR (Androgen receptor) induces transcription of NEDD4 [ExTRI, HTRIdb; PMID 18703514, 20610535]
151. SIRT2 (NAD-dependent protein deacetylase sirtuin-2) represses transcription of NEDD4 [TRRUST; PMID 23175188]
152. Phosphorylation at Tyr43 by SRC [PhosphoSite, SIGNOR; PMID 25292214]
153. Phosphorylation at Tyr111 by SRC [PhosphoSite]
154. Cleavage at Asp179 by CASP3 [HPRD; PMID 9593687]; CASP6 [HPRD; PMID 9593687]; CASP7 [HPRD; PMID 9593687]; CASP1 [HPRD; PMID 9593687]
155. Phosphorylation at Tyr332 by SRC [PhosphoSite]
156. Cleavage at Asp526 by CASP3 [HPRD; PMID 9593687]; CASP6 [HPRD; PMID 9593687]; CASP7 [HPRD; PMID 9593687]; CASP1 [HPRD; PMID 9593687]
157. Phosphorylation at Tyr585 by SRC [PhosphoSite, SIGNOR; PMID 25292214]
158. Phosphorylation at Tyr647 by SRC [PhosphoSite]
159. Binding partners, no direction known: ARRDC1 [HINT, Lit-BM-17; PMID 21191027, 33961781, 38270169, 26186194]; ARRDC3 [HINT, IntAct, LMPID, Lit-BM-17; PMID 23208550, 24379409, 33961781, 38270169, 23236378, 20559325]; CD2BP2 [DOMINO, HINT, Lit-BM-17, SPIKE; PMID 15105431, 16000308]; CFTR [BioGRID, HINT, InnateDB; PMID 19617352, 29924966]; DAZAP2 [HPRD, SPIKE; PMID 11342538, 16713569]; ENTREP1 [HINT, IntAct; PMID 33961781, 35044719]; ERBB4 [HINT, InnateDB; PMID 17463226, 19193720]; FGFR1 [HINT, IntAct, Lit-BM-17; PMID 21765395, 19953087, 25292214]; GABARAP [HINT, SPIKE; PMID 20562859, 29251248]; GABARAPL1 [HINT, HuRI, SPIKE; PMID 20562859, 29251248]; GABARAPL2 [HINT, HuRI, SPIKE; PMID 20562859, 29251248]; HGS [HPRD, SPIKE; PMID 12230472, 16713569]; LDLRAD4 [HINT, IntAct; PMID 33961781, 35044719]; LITAF [BioGRID, HINT, HPRD, IntAct; PMID 27927196, 16118794, 33961781, 11042109]; MAP1LC3A [HINT, SPIKE; PMID 20562859, 29251248]; MAP1LC3B [ELM, HINT, IntAct; PMID 28470758, 20562859, 28085563, 29251248, 35044719]; MLANA [HINT, InnateDB; PMID 15703212, 20491914, 37219487]; NEDD4 [BioGRID, HINT, HPRD; PMID 28069708, 16055720, 16338389, 17426036, 17588522, 17719543, 17996703, 18287095, 23146885, 23287719, 24141722, 24379409, 25292214, 25438670, 26720344, 26949039, 28425671, 28470758, 28475870, 30254168, 30287686, 30587574, 31578285, 32334140, 36897111, 11717310]; PMEPA1 [BioGRID, HINT, HPRD, Lit-BM-17, SPIKE; PMID 34638419, 12907594, 28218281, 33961781, 36868334, 11042109, 16713569]; POLR2A [BioGRID, HINT; PMID 10490634, 16055720, 17996703]; PRRG4 [BioGRID, HINT, IntAct; PMID 33037408, 23873930, 33961781, 35044719, 37219487]; RNF11 [HINT, HPRD, IntAct, Lit-BM-17, SPIKE; PMID 20676133, 35044719, 11042109, 15231748, 19953087]; RPL18A [HPRD, SPIKE; PMID 16169070]; RPS27A [DIP, SPIKE; PMID 25438670, 17719543]; SCAMP3 [HINT, HPRD, Lit-BM-17; PMID 19158374, 35044719]; SCN5A [BioGRID, HINT; PMID 31614475, 15217910]; SCNN1A [BioGRID, DOMINO, HINT, HPRD, IntAct, Lit-BM-17, SPIKE; PMID 23665454, 28471472, 11359767, 10642508, 11244092, 12167593, 26685112, 10212229]; SCNN1B [BioGRID, DOMINO, HINT, HPRD, IntAct, Lit-BM-17, SPIKE; PMID 11323714, 11359767, 10642508, 11244092, 12167593, 21765395, 10212229, 39009827, 19953087, 20237237]; SMAD1 [BioGRID, Lit-BM-17, SPIKE; PMID 21308777, 15231748]; SMAD3 [HINT, HuRI; PMID 21685363, 37219487]
160. Binding partners, no direction known: SMO [BioGRID, Lit-BM-17; PMID 23106887]; SMURF2 [DIP, HINT; PMID 25438670, 33961781]; TP73 [HINT, HPRD, IntAct, SPIKE; PMID 15678106, 35044719, 37219487]; TRERF1 [HINT, IntAct; PMID 35044719, 37219487]; UBC [DIP, HINT, Lit-BM-17; PMID 25438670, 17013377, 17719543, 19343052, 21399620, 23644597, 26371805, 26949039, 29964046]; UBE2D2 [HINT, HPRD; PMID 16701206, 17013377, 18632619, 19193720, 23175188, 23603909, 24831002, 26263374, 26304770, 27557663, 29643511, 30287686, 33962630, 35167936, 36897111, 9182527, 9990509]; UBE2D3 [HINT, HPRD, Lit-BM-17; PMID 12230472, 12890487, 18498243, 21399620, 21813641, 23195959, 23460917, 23644597, 24141722, 24831002, 25216516, 25438670, 27917940, 32597834, 33962630, 36446968, 9990509]; UBE2E1 [HINT, HPRD; PMID 17013377, 18287095, 23603909, 24831002, 28300060, 33962630, 9990509]; UVRAG [HINT, IntAct; PMID 35044719, 37219487]; WBP2 [HINT, HPRD; PMID 16055720, 26371805, 28470758, 31578285, 33961781, 36446968, 11042109]

Intercellular roles and location: intracellular, plasma membrane
NetPath pathways: Epidermal growth factor receptor (EGFR); Notch
SignaLink pathways: Notch; Receptor tyrosine kinase